Ing5 (MGI:MGI:1922816)
Organism: Mus musculus
Type: Gene Ontology causal activity model

Annotated activities:
- Ing5 has chromatin binding; input Tbx3 [PMID 22921202]
- Ing5 has chromatin binding; input Tbx1 [PMID 22921202]
- Ing5 has chromatin binding; input Tbx2 [PMID 22921202]
- Ing5 has chromatin binding; input Tbx5 [PMID 22921202]
- Ing5 acts causally upstream of or within negative regulation of cell population proliferation [GO_REF:0000008, PMID 21750715]
- Ing5 acts causally upstream of or within positive regulation of apoptotic signaling pathway [PMID 21750715]
- Ing5 acts causally upstream of or within positive regulation of apoptotic process [GO_REF:0000008]